Pathway figure: Nuclear Estrogen Receptors in Prostate Cancer: From Genes to Function
Paper: Nuclear Estrogen Receptors in Prostate Cancer: From Genes to Function. Silvia Belluti, et al. Cancers (Basel). 2023 Sep;15(18):4653. PMC10526871, F3
Text mining of the figure suggests these Homo sapiens genes: EGF, IGF1, SRC, JUN

Caption: ERs can act through genomic and non-genomic pathways in PCa. In the genomic pathway, estrogen triggers the dimerization of ERs and their nuclear translocation to regulate the transcriptional activity of genes. ERs can directly control the transcription of genes bearing the estrogen response element (ERE) in their promoter region. In addition, ERs can modulate gene transcription through protein−protein interactions with other transcription factors (TF), which can mediate the recruitment of ERs at promoters without EREs. In the non-genomic pathway, membrane-associated ERs can participate in signal transduction and modulate the activation of key enzymes and molecular pathways, thus resulting in the indirect regulation of transcriptional programs. Known ER-regulated transcriptional programs in PCa: (I) ERα: transactivation of proliferative, apoptotic, survival, differentiation, vasodilation, autophagy, and inflammation targets; transactivation of oncogenes and non-coding RNAs. (II) ERβ1 transactivation of apoptotic, anti-proliferative, anti-invasive, and anti-inflammatory targets; repression of AR, oncogenes, and hypoxic genes. (III) ERβ2 and ERβ5—stabilization of the HIF-1α protein and induction of hypoxic genes. Created with BioRender.com, accessed on 10 July 2023.
